TPSAB1: pathway-derived functional interactions
Reactome functional interaction network. Organism: Homo sapiens.

- TPSAB1 acts on [catalysis] MMP1.